A compound

## Properties
Formula: C12H21N3O5
Exact mass: 287.1481
Mol weight: 287.3122

Name of this compound: N-Acetyl-ala-ala-ala-methylester
KEGG compound C11329
Also called: NAc-AAA-ME

## Cross-references
CAS: 26910-17-8
PubChem: 13504
ChEBI: 7161
NIKKAJI: J45.825B
